# PTAFR
Type: protein
Organism: Homo sapiens
Identifier: P25105
Protein name: Platelet-activating factor receptor

Targets:
1. PTAFR up-regulates the activity of GNA14 by binding. PMID 31160049
2. PTAFR up-regulates the activity of GNAI1 by binding. PMID 31160049
3. PTAFR up-regulates the activity of GNAI3 by binding. PMID 31160049
4. PTAFR up-regulates the activity of GNAL by binding. PMID 31160049
5. PTAFR up-regulates the activity of GNAO1 by binding. PMID 31160049
6. PTAFR up-regulates the activity of GNAQ by binding. PMID 31160049
7. PTAFR up-regulates the activity of GNAS by binding. PMID 31160049
8. PTAFR up-regulates the activity of GNAZ by binding. PMID 31160049